ARHGEF10L (Homo sapiens): relations recorded in Comparative Toxicogenomics Database
Gene-to-gene relations here were derived automatically, often by joining two papers through a shared chemical. They need not mean that one gene acts on the other.

ARHGEF10L is affected by 4,4'-sulfonyldiphenol [PMID 31601247]; Arsenic [PMID 25304211]; CGP 52608 [PMID 28238834]; Lactic Acid [PMID 30851411]; N(alpha)-methyl-L-tryptophan [PMID 31054353]; S-(1,2-dichlorovinyl)-L-cysteine [PMID 35811015]; aflatoxin B1 [PMID 30157460]; all-trans-retinoic acid [PMID 23830798]; amiodarone [PMID 19774075]; benzo[a]pyrene [PMID 27901495, 30157460]; bisphenol A [PMID 31601247]; butanal [PMID 26079696]; caffeine [PMID 35688186]; carbamazepine [PMID 25979313]; copper(II) sulfate [PMID 19549813]; cyclosporin A [PMID 20106945, 25562108, 27989131]; diazinon [PMID 22964155]; doxorubicin [PMID 29803840]; fulvestrant [PMID 31601247]; paracetamol [PMID 21420995, 29067470, 33387578]; sodium arsenite [PMID 28589171]; valproic acid [PMID 17292431, 25979313, 28001369, 29154799]; vorinostat [PMID 27188386].
ARHGEF10L is in a complex with RORA.